An enzyme

This enzyme is Transferred to 5.6.1.8.
EC 3.6.4.1
Class: Hydrolases > Acting on acid anhydrides > Acting on acid anhydrides to facilitate cellular and subcellular movement

[Comment]
  Transferred entry: myosin ATPase. Now EC 5.6.1.8, myosin ATPase

[History]
  EC 3.6.4.1 created 1984 as EC 3.6.1.32, transferred 2000 to EC 3.6.4.1, deleted 2018
